Polypeptide chain elongation in Borrelia duttonii (strain Ly)

Class: Protein biosynthesis

Member: Elongation factor P, gene efp (BDU_215), UniProt B5RL39
  Location: Cytoplasm
  Function: Involved in peptide bond synthesis. Stimulates efficient translation and peptide-bond synthesis on native or reconstituted 70S ribosomes in vitro. Probably functions indirectly by altering the affinity of the ribosome for aminoacyl-tRNA, thus increasing their reactivity as acceptors for peptidyl transferase.
  Evidence for the pathway: by sequence model
